Isoflurophate
Canis lupus familiaris, Comparative Toxicogenomics Database, MeSH D007531

Isoflurophate results in decreased activity of protein:
- BCHE (PMID 4631366)
